Target family: Type II RTKs: Insulin receptor family
Class: catalytic receptor

Members:
1. Insulin receptor: INSR (insulin receptor)
2. Insulin-like growth factor I receptor: IGF1R (insulin like growth factor 1 receptor)
3. Insulin receptor-related receptor: INSRR (insulin receptor related receptor)